UDP-2,3-diacylglucosamine hydrolase (gene LPXH, UniProt Q5PCF3, HMDBP13726); also called UDP-2,3-diacylglucosamine diphosphatase

Organism: Salmonella enterica subsp. enterica serovar Paratyphi A str. ATCC 9150
EC: 3.6.1.54
Specific function: Hydrolyzes the pyrophosphate bond of UDP-2,3-diacylglucosamine to yield 2,3-diacylglucosamine 1-phosphate (lipid X) and UMP by catalyzing the attack of water at the alpha-P atom. Involved in the biosynthesis of lipid A, a phosphorylated glycolipid that anchors the lipopolysaccharide to the outer membrane of the cell.
Domains: Metallophos_2 (PF12850)

Pathways:
lipid IV(A) biosynthesis; Lipopolysaccharide biosynthesis (map00540)

Associated metabolites:
Lipopolysaccharide

Gene Ontology:
Biological process: lipid A biosynthetic process
Cellular component: extrinsic component of plasma membrane; cytoplasm
Molecular function: UDP-2,3-diacylglucosamine hydrolase activity; manganese ion binding

References:
PMID 15531882